Pathway figure: Aspects of CD36 signaling and trafficking that may have potential relevance to the regulation of intestinal lipid metabolism
Paper: ROLE OF THE GUT IN LIPID HOMEOSTASIS. Nada A. Abumrad, et al. Physiol Rev. ;92(3):1061-1085. PMC3589762, F1
Candidate Homo sapiens genes, from OCR of the figure and alias matching: MAPK1, MAPK3, CD36

Caption: Aspects of CD36 signaling and trafficking that may have potential relevance to the regulation of intestinal lipid metabolism. The figure proposes some hypothetical working concepts regarding steps that may be involved in the effect of intestinal CD36 to facilitate fatty acid (FA) uptake and chylomicron formation. A: CD36 is highly expressed on enterocytes of the proximal intestine and localizes to the apical side of intestinal villi (, , ) where it interacts with FA released from the digestion of dietary triglycerides. While CD36 functions in facilitating uptake of FA by proximal enterocytes (, ), it does not contribute quantitatively to FA absorption (, ), since it would be rapidly saturated at the levels of monomeric FA present in the lumen. However, CD36-mediated FA uptake and associated signaling, operating at the very early stages of absorption, may promote intracellular events that facilitate chylomicron assembly (, , ). CD36 signaling is in most cases initiated via the CD36-associated Src kinases and downstream via the extracellular regulated kinase ERK1/2 (). This signaling pathway may be important for phosphorylating proteins required for coordinating ER processing of prechylomicron vesicles (PCTV). CD36 has also been identified in the protein complex that is required for formation of the PCTV (). B: recent data indicate that CD36 signaling may also be mediated by a rise in intracellular calcium. Calcium release from the ER promotes membrane CD36 localization, which regulates calcium influx via the store-operated calcium channel. The sustained increase in intracellular calcium could influence multiple events related to lipid processing or secretion (, ). B also illustrates the concept that CD36 is downregulated by FA via ubiquitination and lysosomal degradation (), and this feedback loop may work to reduce CD36 function in the presence of high concentrations of long-chain fatty acids (LCFA) (). In the enterocytes, the LCFA-induced decrease in CD36 associates with reduced activation of ERK1/2 which may serve to upregulate MTTP abundance ().
